iEC55989_1330: Murein Biosynthesis
Organism: Escherichia coli 55989
15 reactions and 10 genes.

- 2 Undecaprenyl-diphospho-N-acetylmuramoyl-(N-acetylglucosamine)-L-ala-D-glu-meso-2,6-diaminopimeloyl-D-ala-D-ala [cytosol] -> 2 H+ [cytosol] + Two linked disacharide pentapeptide murein units (uncrosslinked, middle of chain) [periplasm] + 2 Undecaprenyl diphosphate [cytosol]. Murein polymerizing transglycosylase, encoded by (mrcA and mviN) or (mrcB and mviN) or (mviN and pbpC).
- Two linked disacharide pentapeptide murein units (uncrosslinked, middle of chain) -> D-Alanine + Two disacharide linked murein units, pentapeptide crosslinked tetrapeptide (A2pm->D-ala) (middle of chain) in the periplasm. Murein crosslinking transpeptidase 1A:(A2pm->D-ala) (periplasm), encoded by ftsI or mrdA or mrcB or mrcA.
- H2O + Two disacharide linked murein units, pentapeptide crosslinked tetrapeptide (A2pm->D-ala) (middle of chain) -> D-Alanine + Two disacharide linked murein units, tetrapeptide corsslinked tetrapeptide (A2pm->D-ala) (middle of chain) in the periplasm. Murein D,D-carboxypeptidase (murein5px4p) (periplasm) (EC 3.4.16.4), encoded by dacA or dacB or dacC or dacD.
- H2O + Two disacharide linked murein units, pentapeptide crosslinked tetrapeptide (A2pm->D-ala) (middle of chain) -> D-Alanyl-D-alanine + Two disacharide linked murein units, tripeptide crosslinked tetrapeptide (A2pm->D-ala) (middle of chain) in the periplasm. Murein L,D-carboxypeptidase (murein5px4p) (periplasm) (EC 3.4.17.13), no gene assigned.
- Two linked disacharide pentapeptide murein units (uncrosslinked, middle of chain) -> D-Alanyl-D-alanine + Two disacharide linked murein units, pentapeptide corsslinked tripeptide (A2pm->A2pm) (middle of chain) in the periplasm. Murein crosslinking transpeptidase 1B:(A2pm->A2pm) (periplasm), encoded by mrcB or mrcA.
- H2O + Two disacharide linked murein units, pentapeptide corsslinked tripeptide (A2pm->A2pm) (middle of chain) -> D-Alanyl-D-alanine + Two disacharide linked murein units, tripeptide crosslinked tripeptide (A2pm->A2pm) (middle of chain) in the periplasm. Murein L,D-carboxypeptidase (murein5px3p) (periplasm) (EC 3.4.17.13), no gene assigned.
- H2O + Two linked disacharide pentapeptide murein units (uncrosslinked, middle of chain) -> D-Alanine + Two linked disacharide pentapeptide and tetrapeptide murein units (uncrosslinked, middle of chain) in the periplasm. Murein D,D-carboxypeptidase (murein5p5p) (periplasm) (EC 3.4.16.4), encoded by dacA or dacB or dacC or dacD.
- H2O + Two linked disacharide pentapeptide and tetrapeptide murein units (uncrosslinked, middle of chain) -> D-Alanine + Two linked disacharide tetrapeptide murein units (uncrosslinked, middle of chain) in the periplasm. Murein D,D-carboxypeptidase (murein5p4p) (periplasm) (EC 3.4.16.4), encoded by dacA or dacB or dacC or dacD.
- H2O + Two linked disacharide tetrapeptide murein units (uncrosslinked, middle of chain) -> D-Alanine + Two linked disacharide tetrapeptide and tripeptide murein units (uncrosslinked, middle of chain) in the periplasm. Murein L,D-carboxypeptidase (murein4p4p) (periplasm) (EC 3.4.17.13), no gene assigned.
- H2O + Two linked disacharide tetrapeptide and tripeptide murein units (uncrosslinked, middle of chain) -> D-Alanine + Two linked disacharide tripeptide murein units (uncrosslinked, middle of chain) in the periplasm. Murein L,D-carboxypeptidase (murein4p3p) (periplasm) (EC 3.4.17.13), no gene assigned.
- H2O + Two linked disacharide pentapeptide murein units (uncrosslinked, middle of chain) -> D-Alanyl-D-alanine + Two linked disacharide pentapeptide and tripeptide murein units (uncrosslinked, middle of chain) in the periplasm. Murein L,D-carboxypeptidase (murein5p5p) (periplasm) (EC 3.4.17.13), no gene assigned.
- H2O + Two linked disacharide pentapeptide and tripeptide murein units (uncrosslinked, middle of chain) -> D-Alanine + Two linked disacharide tetrapeptide and tripeptide murein units (uncrosslinked, middle of chain) in the periplasm. Murein D,D-carboxypeptidase (murein5p3p) (periplasm) (EC 3.4.16.4), encoded by dacA or dacB or dacC or dacD.
- Two linked disacharide pentapeptide murein units (uncrosslinked, middle of chain) [periplasm] + Undecaprenyl-diphospho-N-acetylmuramoyl-(N-acetylglucosamine)-L-ala-D-glu-meso-2,6-diaminopimeloyl-D-ala-D-ala [cytosol] -> H+ [cytosol] + Three linked disacharide pentapeptide murein units (uncrosslinked, middle of chain) [periplasm] + Undecaprenyl diphosphate [cytosol]. Murein polymerizing transglycosylase 2 (three linked units), encoded by (mrcA and mviN) or (mrcB and mviN) or (mviN and pbpC).
- Three linked disacharide pentapeptide murein units (uncrosslinked, middle of chain) -> 2 D-Alanine + Three disacharide linked murein units (pentapeptide crosslinked tetrapeptide (A2pm->D-ala) tetrapeptide corsslinked tetrapeptide (A2pm->D-ala)) (middle of chain) in the periplasm. Murein crosslinking transpeptidase 1A:(A2pm->D-ala) (periplasm), encoded by ftsI or mrdA or mrcA or mrcB.
- H2O + Three disacharide linked murein units (pentapeptide crosslinked tetrapeptide (A2pm->D-ala) tetrapeptide corsslinked tetrapeptide (A2pm->D-ala)) (middle of chain) -> D-Alanine + Three disacharide linked murein units (tetrapeptide crosslinked tetrapeptide (A2pm->D-ala) & tetrapeptide corsslinked tetrapeptide (A2pm->D-ala)) (middle of chain) in the periplasm. Murein D,D-carboxypeptidase (murein5px4px4p) (periplasm) (EC 3.4.16.4), encoded by dacA or dacB or dacC or dacD.

Genes: ftsI, mrdA, mrcB, mrcA, dacA, dacB, dacC, dacD, mviN, pbpC